Oncogenic role of transforming growth factor (TGFB) beta receptor 3 (TGFBR3) in colon and esophageal squamous cell cancers
Exploring TGFBR3 in disease pathogenesis: Mechanisms, clinical implications, and pharmacological modulation. Hui Song, et al. J Pharm Anal. 2026 Mar;16(3). PMC13015241, F6

Oncogenic role of transforming growth factor (TGF-β) beta receptor 3 (TGFBR3) in colon and esophageal squamous cell cancers. TGFBR3 expression was elevated in colon and esophageal squamous cell cancer. Overexpression of TGFBR3 enhanced cell growth and migration through transforming growth factor beta (TGF-β)- and bone morphogenetic protein 2 (BMP2)-mediated canonical and non-canonical signaling pathways. Smads: mothers against decapentaplegic homologs; p21: cyclin-dependent kinase inhibitor 1A; p38 MAPK: p38 mitogen-activated protein kinase

Text mining of the figure suggests these Homo sapiens genes: TGFBR3, BMP2, TGFB1, TGFB2, TGFB3, MAPK1, MAPK3, MAPK11, MAPK12, MAPK13, MAPK14, MAPK8, MAPK9, MAPK10, CRK, AIMP2, GRAP2, AHSA1, POLDIP2, CDKN1A, TCEAL1, NSG1, H3P16, SMAD1, SMAD4, SMAD5, SMAD6, SMAD7, SMAD9, SMAD2, SMAD3
